Curated chemical-gene interactions, Comparative Toxicogenomics Database
Organism: Rattus norvegicus

Interactions in context:
- the compound inhibits the reaction [9,10-Dimethyl-1,2-benzanthracene results in increased expression of CCL3 mRNA] (PMID 31926054)
- the compound inhibits the reaction [Streptozocin results in increased activity of FBP1 protein] (PMID 26944432)
- the compound inhibits the reaction [Streptozocin results in increased activity of G6PC1 protein] (PMID 26944432)
- the compound inhibits the reaction [Streptozocin results in decreased activity of G6PD protein] (PMID 26944432)
- the compound inhibits the reaction [9,10-Dimethyl-1,2-benzanthracene results in decreased expression of IL10 protein] (PMID 31926054)
- the compound inhibits the reaction [9,10-Dimethyl-1,2-benzanthracene results in increased expression of IL6 protein] (PMID 31926054)
- the compound inhibits the reaction [Streptozocin results in decreased expression of INS1 protein] (PMID 26944432)
- the compound inhibits the reaction [9,10-Dimethyl-1,2-benzanthracene results in increased expression of NFKBIA mRNA] (PMID 31926054)
- the compound inhibits the reaction [9,10-Dimethyl-1,2-benzanthracene results in increased expression of NOS2 protein] (PMID 31926054)
- the compound inhibits the reaction [9,10-Dimethyl-1,2-benzanthracene results in increased expression of PTGS2 protein] (PMID 31926054)
- the compound inhibits the reaction [9,10-Dimethyl-1,2-benzanthracene results in increased expression of RELA protein] (PMID 31926054)
- the compound inhibits the reaction [9,10-Dimethyl-1,2-benzanthracene results in increased expression of TNF protein] (PMID 31926054)
- UGT2B15 protein results in increased metabolism of the compound (PMID 7574722)

Effects on cell and tissue processes:
- the compound results in increased cholesterol homeostasis, in Blood (PMID 25774603)
- [the compound results in increased cholesterol homeostasis] which results in decreased abundance of Cholesterol, in Blood (PMID 25774603)
- the compound results in decreased eating behavior (PMID 25774603)
- the compound promotes the reaction [gamma-Aminobutyric Acid results in increased positive regulation of GABA-A receptor activity], in Oocytes (PMID 10361687)
- the compound results in decreased positive regulation of multicellular organism growth, in Body Regions (PMID 25774603)
- the compound inhibits the reaction [Acetylcholine results in increased positive regulation of small intestine smooth muscle contraction], in Ileum (PMID 24459472)
- the compound inhibits the reaction [Potassium Chloride results in increased positive regulation of small intestine smooth muscle contraction], in Ileum (PMID 24459472)

Compound: citronellol (MeSH C007078)
